Category: Gaze Palsy, Familial Horizontal, with Progressive Scoliosis
Organism: Homo sapiens
Source: DisGeNet, disease

Members (2):
DCC, ROBO3